Traf4 (MGI:MGI:1202880)
GO-CAM causal activity model. Organism: Mus musculus.

Annotated activities:
- Traf4 acts causally upstream of or within respiratory tube development [mutant phenotype: PMID 10934170]
- Traf4 acts causally upstream of or within respiratory gaseous exchange by respiratory system [mutant phenotype: PMID 10934170]